A KEGG ortholog group

[Pathways]
  Oxidative phosphorylation (map00190)
  Metabolic pathways (map01100)
  Lysosome (map04142)
  Phagosome (map04145)
  mTOR signaling pathway (map04150)
  Synaptic vesicle cycle (map04721)
  Collecting duct acid secretion (map04966)
  Vibrio cholerae infection (map05110)
  Epithelial cell signaling in Helicobacter pylori infection (map05120)
  Human papillomavirus infection (map05165)
  Rheumatoid arthritis (map05323)

[Modules]
  V-type ATPase, eukaryotes (M00160)

[Diseases]
  Distal renal tubular acidosis (H00428)
  Zimmermann-Laband syndrome (H01573)
  DDOD syndrome (H02219)
  Renal tubular acidosis (H02310)

[Functional classification]
  KEGG Orthology (KO) > Brite Hierarchies > Protein families: signaling and cellular processes > Exosome
  Exosome > Exosomal proteins > Exosomal proteins of other body fluids (saliva and urine)

The ortholog described above: V-type H+-transporting ATPase subunit B
KEGG ortholog K02147
Symbol: ATPeV1B, ATP6B

[Genes in model organisms]
  Homo sapiens (human): ATP6V1B1, ATP6V1B2
  Mus musculus (house mouse): Atp6v1b1, Atp6v1b2
  Drosophila melanogaster (fruit fly): Vha55
  Caenorhabditis elegans (nematode): vha-12, spe-5
  Saccharomyces cerevisiae (budding yeast): VMA2
  Arabidopsis thaliana (thale cress): VAB3, VAB1, VAB2
  Rattus norvegicus (rat): Atp6v1b2, Atp6v1b1
  Danio rerio (zebrafish): atp6v1b2a, atp6v1b2b
  Schizosaccharomyces pombe (fission yeast): vma2
  Oryza sativa japonica (Japanese rice): 4327833, 4341339

[Cross-references]
  COG: COG1156
  TC: 3.A.2.2

[References]
  Syntichaki P et al. The vacuolar H+ -ATPase mediates intracellular acidification required for neurodegeneration in C. elegans. Curr Biol 15:1249-54 (2005) doi:10.1016/j.cub.2005.05.057
  Sudhof TC et al. Human endomembrane H+ pump strongly resembles the ATP-synthetase of Archaebacteria. Proc Natl Acad Sci U S A 86:6067-71 (1989) PMID:2527371
  Lee BS et al. Transcriptional regulation of the vacuolar H(+)-ATPase B2 subunit gene in differentiating THP-1 cells. J Biol Chem 270:7320-9 (1995) PMID:7706273
